Text mining of the figure suggests these Homo sapiens genes: STAT3, DDR1, ECD, KEAP1, CXCL5

Caption: Schematic diagram of different types of COL remodeling-mediated signaling pathways.A, (i) a high degree of wavy COL-III fibers maintains tumor dormancy via DDR1-mediated STAT1 signaling, while linear COL-III plays a reversed effect (50, 51). (ii) the extracellular domain (ECD) of DDR1 which can be cleaved off by sheddase promotes COL fiber alignment to instigate immune exclusion possibly via LAIR1-induced CD8+ T cell exhaustion (52, 53, 54, 55). B, (i) the cleaved COL-I promotes mitochondria biogenesis and macropinocytosis via the DDR1-NF-κB-p62-NRF2 signaling pathway, leading to a poor patient outcome. In contrast, the intact COL-I has the opposite effect on mitochondria biogenesis, macropinocytosis, and patient outcome via inhibiting DDR1 and its downstream effectors (58). (ii) cleaved COL-I may induce CXCL5 production to promote tumor microenvironment (TME) inflammation via DDR1-PKCθ-SYK-NF-κB signaling (60). C, COL-I homotrimers, resulting from epigenetic suppression of the Col1a2 gene, significantly promote pancreatic ductal adenocarcinoma (PDAC) tumor growth (63). These homotrimers bind to α3β1 integrin on cancer cells, activating oncogenic signaling pathways, including FAK-PI3K-AKT and FAK-MAPK-ERK. COL-I homotrimers are associated with a microbiota enriched in anaerobic Bacteroidales in immunosuppressed tumors
Paper: Collagen remodeling-mediated signaling pathways and their impact on tumor therapy. Zihang Yuan, et al. J Biol Chem. 2025 Mar;301(3). PMC11957794, F3
Pathway figure: Different types of COL remodeling-mediated signaling pathways
